Ncs1 (MGI:MGI:109166)
Organism: Mus musculus
Type: Gene Ontology causal activity model

Annotated activities:
- Ncs1 has calcium ion binding [author statement supported by traceable reference: PMID 9030700]
- Ncs1 acts causally upstream of or within positive regulation of synaptic transmission [author statement supported by traceable reference: PMID 9030700]
Other statements:
- Ncs1 (located in axon (part of neuron; part of hippocampus)) [direct assay: PMID 9030700]
- Ncs1 (located in dendrite (part of hippocampus; part of neuron)) [direct assay: PMID 9030700]